MCT1 (SGD:S000005747)
Organism: Saccharomyces cerevisiae S288C
Type: Gene Ontology causal activity model

Annotated activities:
- MCT1 has [acyl-carrier-protein] S-malonyltransferase activity [mutant phenotype: PMID 9388293]
- MCT1 acts in fatty acid metabolic process [mutant phenotype: PMID 9388293]
Other statements:
- MCT1 (located in mitochondrion) [high throughput direct assay: PMID 16823961]